Tilatamig (USAN/INN)
KEGG drug D13066

Properties
  Formula: C6401H9919N1715O2016S5
  Exact mass: 143229.4966
  Mol weight: 143314.84
  Type: Peptide Bispecific antibody
  Sequence: (A chain) QVQLVQSGAE VKKPGSSVKV SCKASGGTFS DNDFSWVRQA PGQGLEWMGA IVAVFRTETY AQKFQDRVKI TADISTRTTY MELSSLRSED TAVYYCARRL MSAISGPGAP LLMWGQGTLV TVSSASTKGP SVCPLAPSSK STSGGTAALG CLVKDYFPEP VTVSWNSGAL TSGVHTFPAV LQSSGLYSLS SVVTVPSSSL GTQTYICNVN HKPSNTKVDK RVEPKSVDKT HTCPPCPAPE FEGGPSVFLF PPKPKDTLMI SRTPEVTCVV VDVSHEDPEV KFNWYVDGVE VHNAKTKPRE EQYNSTYRVV SVLTVLHQDW LNGKEYKCKV SNKALPASIE KTISKAKGQP REPQVYTLPP CREEMTKNQV SLWCLVKGFY PSDIAVEWES NGQPENNYKT TPPVLDSDGS FFLYSKLTVD KSRWQQGNVF SCSVMHEALH NHYTQKSLSL SPGK (B chain) QVQLVQSGAE VKKPGASVKV SCKASGYTFT DYYIHWVRQA TGQGLEWMGW MNPNSGNTGY AQKFQGRVTM TRDTSISTAY MELSSLRSED TAVYYCARGQ GYTHSWGQGT MVTVSSASTK GPSVFPLAPS SKSTSGGTAA LGCLVKDYFP EPVTVSWNSG ALTSGVHTFP AVLQSSGLYS LSSVVTVPSS SLGTQTYICN VNHKPSNTKV DKRVEPKSCD KTHTCPPCPA PEFEGGPSVF LFPPKPKDTL MISRTPEVTC VVVDVSHEDP EVKFNWYVDG VEVHNAKTKP REEQYNSTYR VVSVLTVLHQ DWLNGKEYKC KVSNKALPAS IEKTISKAKG QPREPQVCTL PPSREEMTKN QVSLSCAVKG FYPSDIAVEW ESNGQPENNY KTTPPVLDSD GSFFLVSKLT VDKSRWQQGN VFSCSVMHEA LHNHYTQKSL SLSPGK (C chain) QSALTQPRSV SGSPGQSVTI SCTGTSSDVG GYNYVSWYQQ HPGKAPKLMI YDVSKRPSGV PDRFSGSKSG NTASLTISGL QAEDEADYYC SSYTSSDTLE IFGGGTKLTV LGQPKAAPSV TLFPPCSEEL QANKATLVCL ISDFYPGAVT VAWKADSSPV KAGVETTTPS KQSNNKYAAS SYLSLTPEQW KSHRSYSCQV THEGSTVEKT VAPTEVS (D chain) DIQMTQSPST LSASVGDRVT ITCRASEGIY HWLAWYQQKP GKAPKLLIYK ASSLASGVPS RFSGSGSGTE FTLTISSLQP DDFATYYCQQ YSNYPPTFGG GTKLEIKRTV AAPSVFIFPP SDEQLKSGTA SVVCLLNNFY PREAKVQWKV DNALQSGNSQ ESVTEQDSKD STYSLSSTLT LSKADYEKHK VYACEVTHQG LSSPVTKSFN RGEC (Disulfide bridge: A22-A96, A151-A207, A133-C126, A233-B225, A236-B228, A268-A328, A361-B348, A374-A432, B22-B96, B143-B199, B219-D214, B260-B320, B366-B424, C22-C90, C139-C198, D23-D88, D134-D194)

Efficacy
  Antineoplastic

Targets
  MET
  EGFR

Pathways of the targets
  MAPK signaling pathway (hsa04010)
  Ras signaling pathway (hsa04014)
  Rap1 signaling pathway (hsa04015)
  PI3K-Akt signaling pathway (hsa04151)
  Pathways in cancer (hsa05200)

Classification
  Target-based classification of drugs > Protein kinases > Receptor tyrosine kinases (RTK) > EGFR family > EGFR
  Target-based classification of drugs > Protein kinases > Receptor tyrosine kinases (RTK) > MET family > MET

Cross-references
  CAS: 2868265-50-1
  PubChem: 505917339
